Pathway figure: Biosynthesis and degradation pathways of dopamine in plants
Paper: Role of Neurotransmitters (Biomediators) in Plant Responses to Stress. Zahra Dehghanian, et al. Plants (Basel). 2024 Nov;13(22). PMC11597453, F2

Caption: The biosynthesis and degradation pathways of dopamine in plants. MAO: Monoamine oxidase; COMT: Catechol-O-methyl transferase; ALDH: Aldehyde dehydrogenase; DOPAC: 3,4-Dihydroxyphenylacetic acid; DOPA: Dihydroxyphenylalanine; DOPET: 3,4-dihydroxyphenylethanol; DOPAL: 3,4-Dihydroxyphenylacetaldehyde; TH: Tyrosinase or Tyrosine hydroxylase; HVA: Homovanillic acid; PH: Phenylalanine hydroxylase (Adapted from Zahoor et al. [69])
